SOS1 (SOS Ras/Rac guanine nucleotide exchange factor 1)
Homo sapiens, PhosphoSitePlus regulatory sites

Protein type: Adaptor/scaffold; GEF; GEF, Ras; Motility/polarity/chemotaxis
UniProt: Q07889

Modified sites with a known effect (7):
- S1132 phosphorylation: TLPHGPRsASVSSIS | function: molecular association, regulation | protein binding: GRB2 (disrupted) | PMID 8816480
- S1134 phosphorylation: PHGPRSAsVSSISLT | function: molecular association, regulation | process: signaling pathway regulation | protein binding: 14-3-3 epsilon (induced) | PMID 22827337
- S1161 phosphorylation: PPRRRPEsAPAESSP | function: molecular association, regulation | process: signaling pathway regulation | protein binding: 14-3-3 epsilon (induced) | PMID 22827337
- S1167 phosphorylation: ESAPAESsPSKIMSK | function: molecular association, regulation | protein binding: GRB2 (disrupted) | PMID 8816480
- S1178 phosphorylation: IMSKHLDsPPAIPPR | function: molecular association, regulation | protein binding: GRB2 (disrupted) | PMID 8816480
- S1193 phosphorylation: QPTSKAYsPRYSISD | function: molecular association, regulation | protein binding: GRB2 (disrupted) | PMID 8816480
- S1197 phosphorylation: KAYSPRYsISDRTSI | function: molecular association, regulation | protein binding: GRB2 (disrupted) | PMID 8816480
